# AmgR (amgR, PA5200)

Organism: Pseudomonas aeruginosa PAO1
Location: Cytoplasmic
General function: phosphorelay signal transduction system, regulation of transcription, DNA-templated, positive regulation of proteolysis, positive regulation of transport
Specific function: DNA binding, phosphorelay response regulator activity

## Gene Ontology
Function: DNA binding; phosphorelay response regulator activity
Process: phosphorelay signal transduction system; regulation of transcription, DNA-templated; positive regulation of proteolysis; positive regulation of transport